Pyrimidine Nucleotide Salvage (MetaCyc pathway class)

ModelSEED biochemistry holds 40 reactions in this class.

Broader classes: Pyrimidine Nucleotide Biosynthesis; Nucleoside and Nucleotide Biosynthesis

Pathways whose reactions all fall in this class (13):
- CMP phosphorylation (2 reactions)
- pyrimidine deoxyribonucleosides salvage (16 reactions)
- pyrimidine deoxyribonucleotide phosphorylation (4 reactions)
- pyrimidine deoxyribonucleotides biosynthesis from CTP (9 reactions)
- pyrimidine nucleobases salvage I (1 reactions)
- pyrimidine nucleobases salvage II (2 reactions)
- pyrimidine ribonucleosides salvage I (3 reactions)
- pyrimidine ribonucleosides salvage II (4 reactions)
- pyrimidine ribonucleosides salvage III (4 reactions)
- superpathway of pyrimidine deoxyribonucleoside salvage (20 reactions)
- superpathway of pyrimidine nucleobases salvage (4 reactions)
- superpathway of pyrimidine ribonucleosides salvage (12 reactions)
- UTP and CTP de novo biosynthesis (3 reactions)